# 9S-cytosolic aryl hydrocarbon (Ah) receptor non-ligand activated complex

Organism: Mus musculus
Source: CORUM
Purification: coimmunoprecipitation;  cross-linking studies
Reference: PMID 1310021

The authors propose that the AhR exists in cytosol as a tetrameric species, while in the nucleus the AhR exists as a heterodimer.

Subunits (4):
- Ahr (aryl-hydrocarbon receptor): Aryl hydrocarbon receptor
- Aip (aryl-hydrocarbon receptor-interacting protein): AH receptor-interacting protein 
- Hsp90aa1 (heat shock protein 90, alpha (cytosolic), class A member 1): Heat shock protein HSP 90-alpha
- Hsp90ab1 (heat shock protein 90 alpha (cytosolic), class B member 1): Heat shock protein HSP 90-beta 

Functions: response to stress; detection of chemical stimulus; response to chemical; cytoplasm
